A glycan

## Properties
  Mass: 730.7 (Ser)
  Composition: (Gal)2 (GalNAc)1 (GlcNAc)1 (Ser)1

Name of this glycan: (Gal)2 (GalNAc)1 (GlcNAc)1 (Ser)1
KEGG glycan G12693

## Cross-references
  GlyTouCan: G64973KT
  JCGGDB: JCGG-STR025848

## References
  Kinzy W and Schmidt RR. Application of the trichloroacetimidate method to the synthesis of glycopeptides of the mucin type containing a beta-D-Galp-(1----3)-D-GalpNAc unit. Carbohydr Res 164:265-76 (1987) PMID:3621238
